Proposed mechanism of the IL-1Beta-induced signalling pathway involved in the synthesis of IL-6 in primary cortical neurones
Interleukin-1-induced interleukin-6 synthesis is mediated by the neutral sphingomyelinase/Src kinase pathway in neurones. N Tsakiri, et al. Br J Pharmacol. 2008 Feb;153(4):775-783. PMC2259207, F8

Schematic diagram of proposed mechanism of the IL-1β-induced signalling pathway involved in the synthesis of IL-6 in primary cortical neurones. IL-1β binds to IL-1R1 in primary neurones to triggers downstream activation of nSMase and Src kinase, which in turn activates NMDA receptors. This leads to an increase in Ca2+ influx in the cells, which triggers activation of CamKII and CREB, leading to the ultimate expression of IL-6 gene and synthesis of the protein. CREB, cAMP response element-binding protein; IL, interleukin.
